Ortholog: programmed cell death activator egl-1 EGL-1
KEGG ortholog K20104
Symbol: EGL1

Pathways:
Apoptosis - multiple species (map04215)

Genes in model organisms:
Caenorhabditis elegans (nematode): egl-1

References:
Conradt B and Horvitz HR. The C. elegans protein EGL-1 is required for programmed cell death and interacts with the Bcl-2-like protein CED-9. Cell 93:519-29 (1998) PMID:9604928
